enabled by slc25a1a Drer
GO-CAM causal activity model. Organism: Danio rerio.
Gene products: slc25a1a, slc25a1b

Activities:
1. activity of slc25a1a [PMID 26870663]
   part of: neuromuscular junction development [PMID 26870663]

2. activity of slc25a1b [PMID 26870663]
   part of: neuromuscular junction development [PMID 26870663]